Major downstream targets of ERK1/2 in the MAPK pathway
Targeting ERK, an Achilles' Heel of the MAPK pathway, in cancer therapy. Feifei Liu, et al. Acta Pharm Sin B. 2018 Jul;8(4):552-562. PMC6089851, F2

The major downstream targets of ERK1/2 in the MAPK pathway. ERK regulates both cytosolic targets and nuclear transcription factors, thus promoting proliferation, survival and other malignant phenotypes.

Automatic matches of the figure's words to Homo sapiens gene names (unchecked): GRB2, FYN, SRC, FOS, JUN, MYC
